Pathway figure: Network analysis of the gene pathways* catalogued in the Panther database, which - directly or indirectly - are connected with AD upon activation with Hp(2-20)
Paper: The hypothesis that Helicobacter pylori predisposes to Alzheimer’s disease is biologically plausible. Felice Contaldi, et al. Sci Rep. 2017;7:7817. PMC5552707, Figure 8
Automatic matches of the figure's words to Homo sapiens gene names (unchecked): IKBKE, PIAS1, GRK6, PPP4C, RBPJ, APOE, EIF4G1, PSEN2, ADAM17, ADAM9, REL, PPP6C, EIF4E, ARRB1, JUN, NOTCH1, NCSTN, APBB2, MKNK2, NFKB1, RELA, MAP2K4, APP, FPR2, PTEN, LRP11, CTNNA1, TCF7L2, RPS6KB2, MAP3K1, SOCS6, PRR5, GSK3B, MTRNR2L2, SRC, MAPK13, FZD5, ERBB3, CTNNB1, FPR1, PKN2, MAPK3, PDPK1, WNT10B, GNAQ, PRKCI, CBLB, RHOC, PRKACA, NRAS, LRP6, PIK3CB, IFNAR1, PRKX, PLCG2, PLA2G4A, RHOG, YWHAH, GAB1, RASA1, FRS2, PLD2, RASA2, SOS2, ACTL8, SPRY4, ARPC3, ARPC2, ACTR2, ARPC1B, ARPC4, NEK1, BRAF, PRKCQ, PPP2CB, MAPK8, FPR3

Caption: Network analysis of the gene pathways* catalogued in the Panther database, which - directly or indirectly - are connected with AD upon activation with Hp(2-20). Protein interactions were analyzed with the STITCH (A) and STRING (B) tools. The former catalogues known or predicted interactions between chemicals and proteins; the latter known or predicted protein-protein interactions. *List of the pathways included in the figure: Alzheimer disease-amyloid secretase pathway, Alzheimer disease-presenilin pathway, Angiogenesis, VEG-F signaling pathway, and Inflammation mediated by chemokine and cytokine signaling pathway.
